ELOVL
Type: protein family
Organism: Homo sapiens
Identifier: SIGNOR-PF93
Members: ELOVL7, ELOVL1, ELOVL4, ELOVL6, ELOVL3, ELOVL2, ELOVL5

Curated causal relations that act on it:
1. HACD (protein family: HACD1, HACD4, HACD2, HACD3) up-regulates the activity of ELOVL (protein family) by binding.
  Evidence (PMID 18554506): Very long-chain fatty acids are produced through a four-step cycle. Mammals have four candidates, HACD1-4, based on sequence similarities to the recently identified yeast Phs1, although HACD3 and HACD4 share relatively weak similarity. We demonstrate that all four of these human proteins are indeed 3-hydroxyacyl-CoA dehydratases.We also established that the HACD proteins interact with ELOVL proteins. Our analyses have completed the identification of mammalian enzymes responsible for the entire VLCFA elongation cycle.
2. SREBF1 (Sterol regulatory element-binding protein 1) increases the expression of ELOVL (protein family) by transcriptional regulation.
  Evidence (PMID 18226595; Homo sapiens, Hep-G2 cell): These data demonstrated that Elovl-6 is regulated directly and primarily by SREBP-1c.